Oxidative phosphorylation in Equus caballus (Horse)

Class: Energy metabolism

Member: Cytochrome c oxidase subunit 1, gene MT-CO1, UniProt P48659, EC 7.1.1.9
  4 Fe(II)-[cytochrome c] + O2 + 8 H(+)(in) => 4 Fe(III)-[cytochrome c] + 2 H2O + 4 H(+)(out) [RHEA:11436]
  Cofactors: heme, Cu cation
  Location: Mitochondrion inner membrane; Multi-pass membrane protein
  Function: Component of the cytochrome c oxidase, the last enzyme in the mitochondrial electron transport chain which drives oxidative phosphorylation. The respiratory chain contains 3 multisubunit complexes succinate dehydrogenase (complex II, CII), ubiquinol-cytochrome c oxidoreductase (cytochrome b-c1 complex, complex III, CIII) and cytochrome c oxidase (complex IV, CIV), that cooperate to transfer electrons derived from NADH and succinate to molecular oxygen, creating an electrochemical gradient over the inner membrane that drives transmembrane transport and the ATP synthase. Cytochrome c oxidase is the component of the respiratory chain that catalyzes the reduction of oxygen to water. Electrons originating from reduced cytochrome c in the intermembrane space (IMS) are transferred via the dinuclear copper A center (CU(A)) of subunit 2 and heme A of subunit 1 to the active site in subunit 1, a binuclear center (BNC) formed by heme A3 and copper B (CU(B)). The BNC reduces molecular oxygen to 2 water molecules using 4 electrons from cytochrome c in the IMS and 4 protons from the mitochondrial matrix.
  Evidence for the pathway: by similarity
